EC 1.1.3.14: catechol oxidase (dimerizing) (BRENDA)
Reaction: 4 catechol + 3 O2 = 2 dibenzo[1,4]dioxin-2,3-dione + 6 H2O
Class: Oxidoreductases > Acting on the CH-OH group of donors > With oxygen as acceptor
Synonyms: oxidase, catechol (dimerizing)

Protein in Spinacia oleracea: studied in [Nair 1964, Uchiyama 1988]
Substrates and products in Spinacia oleracea: catechol + O2 -> dibenzo[1,4]dioxin-2,3-dione + H2O [Nair 1964, Uchiyama 1988]
Source tissue in Spinacia oleracea: leaf [Nair 1964, Uchiyama 1988]

References:
[Nair 1964] Nair, P.M.; Vining, L.C. Enzymic oxidation of catechol to diphenylenedioxide-2,3-quinone (1964), Arch. Biochem. Biophys., 106, 422-427.
[Uchiyama 1988] Uchiyama, S.; Tamata, M.; Tofuku, Y.; Suzuki, S. A catechol electrode based on spinach leaves (1988), Anal. Chim. Acta, 208, 287-290.